MNXR194369: reaction in the MetaNetX namespace

Reaction: hexadecanoyl-CoA + 1-(10Z-heptadecenoyl)-sn-glycero-3-phosphoethanolamine = 1-(10Z-heptadecenoyl)-2-hexadecanoyl-sn-glycero-3-phosphoethanolamine + CoA
Mass and charge balanced.

The same reaction in each source database:
- Rhea 65128: 1-(10Z-heptadecenoyl)-sn-glycero-3-phosphoethanolamine + hexadecanoyl-CoA = 1-(10Z-heptadecenoyl)-2-hexadecanoyl-sn-glycero-3-phosphoethanolamine + CoA
